Pathway figure: Role of Diet and Phospholipase D enzyme in the complex network of choline pathways and Choline-Mediated 1C metabolism
Paper: Phospholipase D and Choline Metabolism. Fredrick O. Onono, et al. Handb Exp Pharmacol. ;259:205-218. PMC7768751, F1
Text mining of the figure suggests these Homo sapiens genes: PEMT, PC, MAT2A
Text mining of the figure suggests these Mus musculus genes: Pemt, pc, Mat2a, hs

Caption: Phospholipase D (PLD) catalyzes release of choline from either diet-derived or endogenously synthesized phosphatidylcholine (PC). The free choline product of PLD activity, or obtained from diet, is a substrate for the synthesis of acetylcholine, trimethylamine (TMA), and phosphatidylcholine (PC) via Cytidine diphosphate choline (CDP-choline). Formation of phosphocholine catalyzed by choline kinase α (ChoKα) is the initial step of de novo PC synthesis. Choline can also be oxidized to betaine. The oxidation of choline to betaine links PLD enzyme activity to 1C metabolism through de novo synthesis of methionine from homocysteine. The byproduct of this reaction dimethylglycine (DMG) is also a potential methyl donor. The methionine product is utilized for synthesis of S-adenocylmethionine (SAM) catalyzed by methionine adenosyltransferase 2A (MAT2A). SAM is the universal methyl donor for a wide range of substrates including phosphatidylethanolamine (PE), DNA, RNA and proteins including histones, and generating S-adenosylhomocysteine (SAH). SAH is hydrolyzed to homocysteine which couples 1C metabolism to the transsulfuration pathway involving sequential synthesis of cystathionine and cysteine and ultimately forming glutathione, taurine and hydrogen sulfide (H2S). SAM can also be decarboxylated to decarboxylated S-adenosylmethionine (dc-SAM) which supports synthesis of the polyamines, spermine and spermidine. The byproduct 50 -methylthioadenosine (MTA) is salvaged back to methionine for SAM generation. The highlighted enzymes PLD, ChoKα and MAT2A are presently attractive therapeutic targets for treatment of cancer.
